(GlcNAc)3 (LFuc)1 (Man)3 (Asn)1
KEGG glycan G10769

[Properties]
* Mass: 1242.2 (Asn)
* Composition: (GlcNAc)3 (LFuc)1 (Man)3 (Asn)1

[Cross-references]
* CCSD
* :
* 5086
* 7759
* 7761
* 12344
* GlyTouCan:
* G45889JQ
* JCGGDB:
* JCGG-STR026380

[References]
* Olczak M and Watorek W. Structural analysis of N-glycans from human neutrophil azurocidin. Biochem Biophys Res Commun 293:213-9 (2002) PMID:12054586
